A compound

Properties:
- Formula: C12H22O11
- Exact mass: 342.1162
- Mol weight: 342.30

Reactions:
- 2 this compound <=> D-Glucose + 1F-beta-D-Fructosylsucrose (R00015, EC 2.4.1.99)
- 2 Raffinose <=> Lychnose + this compound (R00039, EC 2.4.1.166)
- this compound + H2O <=> D-Fructose + D-Glucose (R00801, EC 3.2.1.10, 3.2.1.20)
- this compound + H2O <=> beta-D-Fructose + alpha-D-Glucose (R00802, EC 3.2.1.20, 3.2.1.26)
- this compound + Orthophosphate <=> D-Fructose + D-Glucose 1-phosphate (R00803, EC 2.4.1.7)
- Sucrose 6'-phosphate + H2O <=> this compound + Orthophosphate (R00805, EC 3.1.3.24)
- UDP-glucose + D-Fructose <=> UDP + this compound (R00806, EC 2.4.1.13)
- this compound + FAD <=> 3-Ketosucrose + FADH2 (R00807, EC 1.1.99.13)
- this compound + Acceptor <=> 3-Ketosucrose + Reduced acceptor (R00808, EC 1.1.99.13)
- UDP-alpha-D-galactose + this compound <=> UDP + 6F-alpha-D-Galactosylsucrose (R00809, EC 2.4.1.167)
- this compound <=> Palatinose (R00810, EC 5.4.99.11)
- this compound + Protein N(pi)-phospho-L-histidine <=> Sucrose 6-phosphate + Protein histidine (R00811, EC 2.7.1.211)
- Raffinose + H2O <=> D-Galactose + this compound (R01103, EC 3.2.1.22)
- this compound + Amylose <=> D-Fructose + Amylose (R01823, EC 2.4.1.4)
- this compound + Dextran <=> D-Fructose + Dextran (R02120, EC 2.4.1.125, 2.4.1.5)
- alpha-D-Galactosyl-(1->3)-1D-myo-inositol + this compound <=> myo-Inositol + Raffinose (R02411, EC 2.4.1.82)
- this compound + (2,1-beta-D-Fructosyl)n <=> D-Glucose + (2,1-beta-D-Fructosyl)n (R04194, EC 2.4.1.9)
- D-Glucose + Levan <=> this compound + Levan (R05140, EC 2.4.1.10)
- NDP-glucose + D-Fructose <=> NDP + this compound (R07256, EC 2.4.1.13)
- 2 Raffinose <=> Isolychnose + this compound (R08616, EC 2.4.1.166)
- ADP + this compound <=> ADP-glucose + D-Fructose (R08676, EC 2.4.1.13)
- this compound + Dextran <=> D-Fructose + (1->6)-alpha-D-Glucan containing a (1->3)-alpha-D-glucose branch (R12349, EC 2.4.1.362)
- this compound + 1,3-alpha-D-Glucan(n) <=> D-Fructose + 1,3-alpha-D-Glucan(n+1) (R12527, EC 2.4.1.372)
- this compound + Dextran <=> D-Fructose + (1->6)-alpha-D-Glucan containing a (1->2)-alpha-D-glucose branch (R12528, EC 2.4.1.373)

Pathways:
- Galactose metabolism (map00052)
- Starch and sucrose metabolism (map00500)
- Metabolic pathways (map01100)
- Biosynthesis of secondary metabolites (map01110)
- ABC transporters (map02010)
- Phosphotransferase system (PTS) (map02060)
- Taste transduction (map04742)
- Carbohydrate digestion and absorption (map04973)

Classification:
- Compounds with biological roles > Carbohydrates > Oligosaccharides > Disaccharides

This compound is Sucrose.
KEGG compound C00089
Also called: Cane sugar; Saccharose; 1-alpha-D-Glucopyranosyl-2-beta-D-fructofuranoside

Comment:
- Same as: D00025 G00370

Cross-references:
- CAS: 57-50-1
- PubChem: 3389
- KNApSAcK: C00001151
- PDB-CCD: SUC[PDBj]
- NIKKAJI: J4.581K
